Curated chemical-gene interactions, Comparative Toxicogenomics Database
Organism: Mus musculus

The compound results in increased activity of protein:
- Ahr (PMID 22491429)

The compound results in decreased expression of mRNA:
- Cyp1a1 (PMID 22491429)

The compound results in increased expression of mRNA:
- Cyp1a1 (PMID 1329656)

Interactions in context:
- the compound binds to and results in increased activity of AHR protein (PMID 19828881)
- the compound inhibits the reaction [Tetrachlorodibenzodioxin results in increased localization of and results in increased activity of AHR protein] (PMID 1329656)
- [furafylline results in decreased activity of CYP1A2 protein] promotes the reaction [the compound results in increased activity of AHR protein] (PMID 22491429)
- the compound inhibits the reaction [Tetrachlorodibenzodioxin results in increased activity of CYP1A1 protein] (PMID 1329656)
- the compound inhibits the reaction [Tetrachlorodibenzodioxin results in increased expression of CYP1A1 mRNA] (PMID 1329656)

Effects on cell and tissue processes:
- the compound inhibits the reaction [Plant Extracts affects positive regulation of immunoglobulin production], in Serum (PMID 22491429)

Compound: 6-methyl-1,3,8-trichlorodibenzofuran (MeSH C054923)
